Berberine (part 1 of 2)
Rattus norvegicus, Comparative Toxicogenomics Database, MeSH D001599

Berberine results in decreased expression of protein:
- Mmp14, Mmp2, Odc1 (PMID 18294404)
- Acta2, Tgfb1 (PMID 17973934)
- CYP3A4 (PMID 30086269)

Berberine results in increased expression of mRNA:
- Abcb1a, Abcb1b (PMID 20410605)
- Cyp1a1 (PMID 16046213)
- Ldlr (PMID 18640378)
- Rln1 (PMID 22363579)

Berberine results in decreased activity of protein:
- CYP3A4, Kcnh2 (PMID 30086269)
- Mmp2, Prkce (PMID 18294404)

Berberine results in increased activity of protein:
- Ahr (PMID 16046213)
- Foxo3 (PMID 39127087)

Berberine results in increased expression of protein:
- Bcl2 (PMID 25600690)
- Nfe2l2 (PMID 23523906)

Berberine results in decreased expression of mRNA:
- CYP3A4 (PMID 30086269)
- Si (PMID 20229011)

Berberine affects the localization of protein:
- Jun, Myc (PMID 18294404)

Berberine results in increased localization of protein:
- Map1lc3b (PMID 35439518)
- Prkn (PMID 39127087)

Berberine results in decreased phosphorylation of protein:
- Mapk1, Mapk3 (PMID 18294404)

Berberine binds to promoter:
- Rln1 (PMID 22363579)

Berberine results in decreased localization of protein:
- Sqstm1 (PMID 39127087)

Interactions in context:
- Berberine inhibits the reaction [acetamiprid results in increased activity of ACHE protein] (PMID 37350525)
- Berberine inhibits the reaction [[Cadmium co-treated with Aluminum co-treated with Fluorides] results in increased activity of ACHE protein] (PMID 29170048)
- Berberine inhibits the reaction [[Cadmium co-treated with Aluminum co-treated with Fluorides] results in increased expression of ACHE mRNA] (PMID 29170048)
- 3-methyladenine inhibits the reaction [Berberine inhibits the reaction [Cisplatin results in increased expression of AGER mRNA]] (PMID 39645019)
- Berberine inhibits the reaction [Bortezomib results in increased expression of AGER mRNA] (PMID 35121005)
- Berberine inhibits the reaction [Cisplatin results in increased expression of AGER mRNA] (PMID 39645019)
- Berberine inhibits the reaction [Thioacetamide results in increased phosphorylation of AKT1 protein] (PMID 30138605)
- Berberine promotes the reaction [Isoproterenol results in increased phosphorylation of AKT1 protein] (PMID 38981847)
- Berberine promotes the reaction [Isoproterenol results in increased phosphorylation of AKT2 protein] (PMID 38981847)
- Berberine promotes the reaction [Isoproterenol results in increased phosphorylation of AKT3 protein] (PMID 38981847)
- Berberine inhibits the reaction [Thioacetamide results in decreased expression of ALB protein] (PMID 30138605)
- Berberine inhibits the reaction [[Cadmium co-treated with Aluminum co-treated with Fluorides] results in increased expression of APP mRNA] (PMID 29170048)
- Berberine inhibits the reaction [Glucose results in decreased expression of ATG3 protein] (PMID 39127087)
- Berberine inhibits the reaction [Glucose results in decreased expression of ATG5 protein] (PMID 39127087)
- Berberine inhibits the reaction [Glucose results in decreased expression of ATG7 protein] (PMID 39127087)
- 3-methyladenine inhibits the reaction [Berberine inhibits the reaction [Cisplatin results in increased expression of BAX protein]] (PMID 39645019)
- [Berberine co-treated with Thioacetamide] results in increased expression of BAX mRNA (PMID 30138605)
- Berberine inhibits the reaction [Chlorpyrifos results in increased expression of BAX mRNA] (PMID 35439518)
- Berberine inhibits the reaction [Cisplatin results in increased expression of BAX protein] (PMID 39645019)
- Berberine inhibits the reaction [Mercuric Chloride results in increased expression of BAX protein] (PMID 25600690)
- 3-methyladenine inhibits the reaction [Berberine inhibits the reaction [Cisplatin results in decreased expression of BCL2 protein]] (PMID 39645019)
- Berberine inhibits the reaction [Chlorpyrifos results in decreased expression of BCL2 mRNA] (PMID 35439518)
- Berberine inhibits the reaction [Cisplatin results in decreased expression of BCL2 protein] (PMID 39645019)
- Berberine inhibits the reaction [Mercuric Chloride results in decreased expression of BCL2 protein] (PMID 24751971, 25600690)
- Berberine inhibits the reaction [Thioacetamide results in increased expression of BCL2 mRNA] (PMID 30138605)
- 3-methyladenine inhibits the reaction [Berberine inhibits the reaction [Cisplatin results in decreased expression of BECN1 protein]] (PMID 39645019)
- [Berberine co-treated with cobaltous chloride] results in increased expression of BECN1 protein (PMID 38981847)
- Berberine inhibits the reaction [Chlorpyrifos results in decreased expression of BECN1 mRNA] (PMID 35439518)
- Berberine inhibits the reaction [Cisplatin results in decreased expression of BECN1 protein] (PMID 39645019)
- Berberine promotes the reaction [Isoproterenol results in increased expression of BECN1 protein] (PMID 38981847)
- Berberine inhibits the reaction [Glucose results in decreased expression of BNIP3 protein] (PMID 39127087)
- [Berberine co-treated with Thioacetamide] results in increased expression of CASP3 mRNA (PMID 30138605)
- Berberine inhibits the reaction [Chlorpyrifos results in increased expression of CASP3 mRNA] (PMID 35439518)
- Berberine inhibits the reaction [Cyclophosphamide results in increased expression of CASP3 protein] (PMID 37955270)
- Berberine inhibits the reaction [Mercuric Chloride results in increased activity of CASP3 protein] (PMID 25600690)
- Berberine inhibits the reaction [Mercuric Chloride results in increased expression of CASP3 mRNA] (PMID 33460233)
- [Berberine co-treated with Thioacetamide] results in increased expression of CASP9 mRNA (PMID 30138605)
- Berberine affects the reaction [[Streptozocin co-treated with Dietary Carbohydrates co-treated with Dietary Fats] affects the activity of CAT protein] (PMID 20828602)
- Berberine inhibits the reaction [acetamiprid results in decreased activity of CAT protein] (PMID 37350525)
- Berberine inhibits the reaction [Bortezomib results in decreased expression of CAT protein] (PMID 35121005)
- Berberine inhibits the reaction [Chlorpyrifos results in decreased activity of CAT protein] (PMID 35439518)
- Berberine inhibits the reaction [Mercuric Chloride results in decreased activity of CAT protein] (PMID 24751971, 25600690, 33460233)
- Berberine inhibits the reaction [Thioacetamide results in decreased activity of CAT protein] (PMID 30138605)
- Berberine affects the reaction [[Streptozocin co-treated with Dietary Carbohydrates co-treated with Dietary Fats] affects the expression of CCNT1 mRNA] (PMID 20828602)
- Berberine affects the reaction [[Streptozocin co-treated with Dietary Carbohydrates co-treated with Dietary Fats] affects the expression of CCNT1 protein] (PMID 20828602)
- Berberine affects the reaction [[Streptozocin co-treated with Dietary Carbohydrates co-treated with Dietary Fats] affects the expression of CDK9 mRNA] (PMID 20828602)
- Berberine affects the reaction [[Streptozocin co-treated with Dietary Carbohydrates co-treated with Dietary Fats] affects the expression of CDK9 protein] (PMID 20828602)
- Berberine inhibits the reaction [acetamiprid results in decreased expression of COX1 mRNA] (PMID 37350525)
- Berberine inhibits the reaction [acetamiprid results in decreased expression of COX4I1 mRNA] (PMID 37350525)
- Berberine inhibits the reaction [Bortezomib results in decreased expression of CREB1 protein] (PMID 35121005)
- 3-methyladenine inhibits the reaction [Berberine inhibits the reaction [Cisplatin results in increased expression of CST3 protein]] (PMID 39645019)
- Berberine inhibits the reaction [Cisplatin results in increased expression of CST3 protein] (PMID 39645019)
- Atorvastatin promotes the reaction [Berberine results in decreased activity of CYP3A4 protein] (PMID 30086269)
- Berberine promotes the reaction [Atorvastatin results in decreased activity of CYP3A4 protein] (PMID 30086269)
- Berberine promotes the reaction [Atorvastatin results in decreased expression of CYP3A4 mRNA] (PMID 30086269)
- Berberine promotes the reaction [Atorvastatin results in decreased expression of CYP3A4 protein] (PMID 30086269)
- Berberine promotes the reaction [Simvastatin results in decreased activity of CYP3A4 protein] (PMID 30086269)
- Berberine promotes the reaction [Simvastatin results in decreased expression of CYP3A4 protein] (PMID 30086269)
- Simvastatin promotes the reaction [Berberine results in decreased activity of CYP3A4 protein] (PMID 30086269)
- [Berberine co-treated with cobaltous chloride] results in increased expression of DNM1L protein (PMID 38981847)
- [Berberine co-treated with Isoproterenol] results in increased expression of DNM1L mRNA (PMID 38981847)
- [Berberine co-treated with Isoproterenol] results in increased phosphorylation of DNM1L protein (PMID 38981847)
- Berberine inhibits the reaction [Thioacetamide results in increased expression of FN1 mRNA] (PMID 30138605)
- Berberine inhibits the reaction [Glucose results in decreased expression of and results in increased acetylation of FOXO3 protein] (PMID 39127087)
- Berberine inhibits the reaction [Glucose results in decreased expression of FOXO3 protein] (PMID 39127087)
- Berberine inhibits the reaction [Bortezomib results in increased expression of GCLC mRNA] (PMID 35121005)
- Berberine inhibits the reaction [Bortezomib results in increased expression of GCLM mRNA] (PMID 35121005)
- Berberine inhibits the reaction [Bortezomib results in increased expression of GFAP mRNA] (PMID 35121005)
- Berberine inhibits the reaction [Mercuric Chloride results in increased activity of GPT protein] (PMID 24751971)
- Berberine inhibits the reaction [Thioacetamide results in increased activity of GPT protein] (PMID 30138605)
- Berberine inhibits the reaction [Mercuric Chloride results in decreased expression of GPX1 mRNA] (PMID 24751971, 33460233)
- Berberine inhibits the reaction [Chlorpyrifos results in decreased activity of GSR protein] (PMID 35439518)
- Berberine inhibits the reaction [Mercuric Chloride results in decreased activity of GSR protein] (PMID 24751971, 25600690, 33460233)
- Berberine inhibits the reaction [Chlorpyrifos results in decreased activity of GST protein] (PMID 35439518)
- 3-methyladenine inhibits the reaction [Berberine inhibits the reaction [Cisplatin results in increased expression of HAVCR1 protein]] (PMID 39645019)
- Berberine inhibits the reaction [Cisplatin results in increased expression of HAVCR1 protein] (PMID 39645019)
- 3-methyladenine inhibits the reaction [Berberine inhibits the reaction [Cisplatin results in increased expression of HMGB1 mRNA]] (PMID 39645019)
- Berberine inhibits the reaction [Cisplatin results in increased expression of HMGB1 mRNA] (PMID 39645019)
- Berberine inhibits the reaction [Bortezomib results in increased expression of HMOX1 mRNA] (PMID 35121005)
- Berberine inhibits the reaction [Fructose results in decreased expression of HNF4A mRNA] (PMID 18563319)
- Berberine inhibits the reaction [Fructose results in decreased expression of HNF4A protein] (PMID 18563319)
- Berberine inhibits the reaction [Thioacetamide results in increased expression of IFNG mRNA] (PMID 30138605)
- [Berberine co-treated with Thioacetamide] results in increased expression of IL10 mRNA (PMID 30138605)
- Berberine inhibits the reaction [Cyclophosphamide results in decreased expression of IL10 protein] (PMID 37955270)
- Berberine inhibits the reaction [Isoproterenol affects the expression of IL10 protein] (PMID 38981847)
- Berberine promotes the reaction [Isoproterenol results in increased expression of IL10 mRNA] (PMID 38981847)
- [Berberine co-treated with Isoproterenol] results in decreased expression of IL1B protein (PMID 38981847)
- Berberine inhibits the reaction [Bortezomib results in increased expression of IL1B mRNA] (PMID 35121005)
- Berberine inhibits the reaction [[Cadmium co-treated with Aluminum co-treated with Fluorides] results in increased expression of IL1B protein] (PMID 29170048)
- Berberine inhibits the reaction [Thioacetamide results in increased expression of IL1B mRNA] (PMID 30138605)
- 3-methyladenine inhibits the reaction [Berberine inhibits the reaction [Cisplatin results in increased expression of IL6 protein]] (PMID 39645019)
- [Berberine co-treated with Isoproterenol] results in decreased expression of IL6 protein (PMID 38981847)
- Berberine inhibits the reaction [Bortezomib results in increased expression of IL6 mRNA] (PMID 35121005)
- Berberine inhibits the reaction [[Cadmium co-treated with Aluminum co-treated with Fluorides] results in increased expression of IL6 protein] (PMID 29170048)
- Berberine inhibits the reaction [Cisplatin results in increased expression of IL6 protein] (PMID 39645019)
- Berberine inhibits the reaction [Cyclophosphamide results in increased expression of IL6 protein] (PMID 37955270)
- Berberine inhibits the reaction [Isoproterenol results in increased expression of IL6 mRNA] (PMID 38981847)
- Berberine inhibits the reaction [Thioacetamide results in increased expression of IL6 mRNA] (PMID 30138605)
- Berberine inhibits the reaction [Thioacetamide results in increased expression of IL6 protein] (PMID 30138605)
- [Berberine co-treated with Streptozocin] results in increased secretion of INS protein (PMID 15066220)
- Arsenic Trioxide promotes the reaction [Berberine affects the localization of JUN protein] (PMID 18294404)
- Berberine promotes the reaction [Atorvastatin results in decreased activity of KCNH2 protein] (PMID 30086269)
- Berberine promotes the reaction [Simvastatin results in decreased activity of KCNH2 protein] (PMID 30086269)
- 3-methyladenine inhibits the reaction [Berberine inhibits the reaction [Cisplatin results in decreased expression of KL mRNA]] (PMID 39645019)
- Berberine inhibits the reaction [Cisplatin results in decreased expression of KL mRNA] (PMID 39645019)
- 3-methyladenine inhibits the reaction [Berberine inhibits the reaction [Cisplatin results in increased expression of LCN2 protein]] (PMID 39645019)
- Berberine inhibits the reaction [Cisplatin results in increased expression of LCN2 protein] (PMID 39645019)
- Berberine inhibits the reaction [Isoproterenol results in increased activity of LDHA protein] (PMID 38981847)
- Berberine promotes the reaction [Simvastatin results in increased expression of LDLR mRNA] (PMID 18640378)
- Simvastatin promotes the reaction [Berberine results in increased expression of LDLR mRNA] (PMID 18640378)
- Berberine inhibits the reaction [Chlorpyrifos results in decreased expression of MAP1LC3B mRNA] (PMID 35439518)
- Berberine inhibits the reaction [Glucose results in decreased expression of MAP1LC3B protein] (PMID 39127087)
- Berberine inhibits the reaction [[Cadmium co-treated with Aluminum co-treated with Fluorides] results in increased expression of MAPT mRNA] (PMID 29170048)
- [Berberine co-treated with Isoproterenol] results in increased expression of MFN2 mRNA (PMID 38981847)
- Arsenic Trioxide promotes the reaction [Berberine results in decreased expression of MMP14 protein] (PMID 18294404)
- Arsenic Trioxide promotes the reaction [Berberine results in decreased activity of MMP2 protein] (PMID 18294404)
- Arsenic Trioxide promotes the reaction [Berberine results in decreased expression of MMP2 protein] (PMID 18294404)
- Berberine promotes the reaction [Arsenic Trioxide results in decreased activity of MMP2 protein] (PMID 18294404)
- 3-methyladenine inhibits the reaction [Berberine inhibits the reaction [Cisplatin results in increased phosphorylation of MTOR protein]] (PMID 39645019)
- Berberine inhibits the reaction [Chlorpyrifos results in increased expression of MTOR mRNA] (PMID 35439518)
- Berberine inhibits the reaction [Chlorpyrifos results in increased expression of MTOR protein] (PMID 35439518)
- Berberine inhibits the reaction [Cisplatin results in increased phosphorylation of MTOR protein] (PMID 39645019)
- Arsenic Trioxide promotes the reaction [Berberine affects the localization of MYC protein] (PMID 18294404)
- Berberine inhibits the reaction [acetamiprid results in decreased expression of ND1 mRNA] (PMID 37350525)
- Berberine inhibits the reaction [acetamiprid results in decreased expression of ND2 mRNA] (PMID 37350525)
- Berberine inhibits the reaction [Bortezomib results in increased expression of NFE2L2 mRNA] (PMID 35121005)
- Berberine promotes the reaction [Bleomycin results in increased expression of NFE2L2 protein] (PMID 23523906)
- Berberine inhibits the reaction [Bortezomib results in increased expression of NFKB1 mRNA] (PMID 35121005)
- Berberine inhibits the reaction [Bortezomib results in increased expression of NLRP3 mRNA] (PMID 35121005)
- Berberine inhibits the reaction [Bleomycin results in increased expression of NOS2 protein] (PMID 23523906)
- Berberine inhibits the reaction [Bortezomib results in increased expression of NQO1 mRNA] (PMID 35121005)
- Arsenic Trioxide promotes the reaction [Berberine results in decreased expression of ODC1 protein] (PMID 18294404)
- Berberine inhibits the reaction [Glucose results in decreased expression of and results in decreased ubiquitination of OPA1 protein] (PMID 39127087)
- Berberine inhibits the reaction [[Streptozocin co-treated with Dietary Fats co-treated with Dietary Carbohydrates] results in increased expression of PPARA protein] (PMID 18338635)
- Berberine inhibits the reaction [[Streptozocin co-treated with Dietary Fats co-treated with Dietary Carbohydrates] results in increased expression of PPARD protein] (PMID 18338635)
- Berberine inhibits the reaction [[Streptozocin co-treated with Dietary Fats co-treated with Dietary Carbohydrates] results in decreased expression of PPARG protein] (PMID 18338635)
- 3-methyladenine inhibits the reaction [Berberine inhibits the reaction [Cisplatin results in decreased phosphorylation of PRKAA1 protein]] (PMID 39645019)
- [Berberine co-treated with Isoproterenol] results in increased phosphorylation of PRKAA1 protein (PMID 38981847)
- Berberine inhibits the reaction [Cisplatin results in decreased phosphorylation of PRKAA1 protein] (PMID 39645019)
- Berberine inhibits the reaction [cobaltous chloride results in decreased phosphorylation of PRKAA1 protein] (PMID 38981847)
- [Berberine co-treated with Isoproterenol] results in increased phosphorylation of PRKAA2 protein (PMID 38981847)
- Berberine inhibits the reaction [cobaltous chloride results in decreased phosphorylation of PRKAA2 protein] (PMID 38981847)
- Arsenic Trioxide promotes the reaction [Berberine results in decreased activity of PRKCA protein] (PMID 18294404)
- Berberine results in decreased activity of and affects the localization of PRKCA protein (PMID 18294404)
- Arsenic Trioxide promotes the reaction [Berberine results in decreased activity of PRKCE protein] (PMID 18294404)
- Berberine results in decreased activity of and affects the localization of PRKCE protein (PMID 18294404)
- Berberine inhibits the reaction [[Dietary Fats co-treated with Streptozocin] results in increased secretion of RBP4 protein] (PMID 19080170)
- 3-methyladenine inhibits the reaction [Berberine inhibits the reaction [Cisplatin results in increased phosphorylation of RELA protein]] (PMID 39645019)
- Berberine inhibits the reaction [Bleomycin affects the localization of and results in increased expression of RELA protein] (PMID 23523906)
- Berberine inhibits the reaction [Cisplatin results in increased phosphorylation of RELA protein] (PMID 39645019)
- [Berberine binds to RLN1 promoter] which results in increased expression of RLN1 mRNA (PMID 22363579, 22363579)
- Berberine inhibits the reaction [Bortezomib results in decreased expression of SIRT1 protein] (PMID 35121005)
- Berberine inhibits the reaction [Glucose results in decreased expression of SIRT1 protein] (PMID 39127087)
- Berberine inhibits the reaction [[Dietary Fats co-treated with Streptozocin] results in decreased expression of SLC2A4 protein] (PMID 19080170)
- Berberine affects the reaction [Lipopolysaccharides affects the expression of SLC6A19 mRNA] (PMID 21073932)
- Berberine affects the reaction [Lipopolysaccharides affects the expression of SLC6A19 protein] (PMID 21073932)
- Berberine inhibits the reaction [Chlorpyrifos results in decreased activity of SOD1 protein] (PMID 35439518)
- Berberine inhibits the reaction [acetamiprid results in decreased expression of SOD2 mRNA] (PMID 37350525)
- Berberine inhibits the reaction [Mercuric Chloride results in decreased expression of SOD2 mRNA] (PMID 24751971, 33460233)
- [Berberine co-treated with cobaltous chloride] results in increased expression of SQSTM1 protein (PMID 38981847)
- [Berberine co-treated with Isoproterenol] results in increased expression of SQSTM1 protein (PMID 38981847)
- Berberine inhibits the reaction [Glucose results in increased expression of SQSTM1 protein] (PMID 39127087)
- Berberine inhibits the reaction [Bortezomib results in increased expression of STAT3 mRNA] (PMID 35121005)
- [Berberine co-treated with Isoproterenol] results in increased expression of STK11 protein (PMID 38981847)
- Berberine inhibits the reaction [cobaltous chloride results in decreased expression of STK11 protein] (PMID 38981847)
- Berberine inhibits the reaction [Bleomycin results in increased expression of TGFB1 protein] (PMID 23523906)
- Berberine inhibits the reaction [Thioacetamide results in increased expression of TGFB1 mRNA] (PMID 30138605)
- Berberine inhibits the reaction [Bortezomib results in increased expression of TLR4 protein] (PMID 35121005)
- Berberine inhibits the reaction [Bleomycin results in increased expression of TNF protein] (PMID 23523906)
